AIG1: innate immunity interactions
Curated in InnateDB. Organism: Homo sapiens.

- AIG1 physically associates with RCHY1 (physical association). coimmunoprecipitation, epithelial cell, embryonic kidney cell line, PMID 21988832